Organism: Mus musculus
Source: CORUM 5.0

Subunits:
Pde4d
Ptk2
Rack1

Complex: Pde4d-Ptk2-Rack1 complex